lead tetraacetate
Drosophila melanogaster, Comparative Toxicogenomics Database, MeSH C029433

Interactions in context:
- ABL affects the susceptibility to lead tetraacetate (PMID 28732062)
- ASRNA:CR45260 exon SNP results in decreased susceptibility to lead tetraacetate (PMID 28732062)
- BEAT-IIIC affects the susceptibility to lead tetraacetate (PMID 28732062)
- CDI affects the susceptibility to lead tetraacetate (PMID 28732062)
- DALLY intron SNP results in decreased susceptibility to lead tetraacetate (PMID 28732062)
- DNT affects the susceptibility to lead tetraacetate (PMID 28732062)
- DPR17 intron SNP results in decreased susceptibility to lead tetraacetate (PMID 28732062)
- DPR8 affects the susceptibility to lead tetraacetate (PMID 28732062)
- DPY intron SNP results in decreased susceptibility to lead tetraacetate (PMID 28732062)
- DRL affects the susceptibility to lead tetraacetate (PMID 28732062)
- DRL-2 affects the susceptibility to lead tetraacetate (PMID 28732062)
- DSF intron SNP results in decreased susceptibility to lead tetraacetate (PMID 28732062)
- FRY intron SNP results in decreased susceptibility to lead tetraacetate (PMID 28732062)
- HR96 affects the susceptibility to lead tetraacetate (PMID 28732062)
- HSP26 affects the susceptibility to lead tetraacetate (PMID 28732062)
- JEB affects the susceptibility to lead tetraacetate (PMID 28732062)
- NLG4 affects the susceptibility to lead tetraacetate (PMID 28732062)
- NTPASE intron SNP results in decreased susceptibility to lead tetraacetate (PMID 28732062)
- PIF1A intron SNP results in decreased susceptibility to lead tetraacetate (PMID 28732062)
- PIF1B intron SNP results in decreased susceptibility to lead tetraacetate (PMID 28732062)
- PLP intron SNP results in decreased susceptibility to lead tetraacetate (PMID 28732062)
- PTP61F affects the susceptibility to lead tetraacetate (PMID 28732062)
- PUF intron SNP results in decreased susceptibility to lead tetraacetate (PMID 28732062)
- PYD affects the susceptibility to lead tetraacetate (PMID 28732062)
- RBP9 affects the susceptibility to lead tetraacetate (PMID 28732062)
- SCA affects the susceptibility to lead tetraacetate (PMID 28732062)
- SLMB affects the susceptibility to lead tetraacetate (PMID 28732062)
- SRC64B affects the susceptibility to lead tetraacetate (PMID 28732062)
- TEP3 intron SNP results in decreased susceptibility to lead tetraacetate (PMID 28732062)
- UCP4C gene SNP results in decreased susceptibility to lead tetraacetate (PMID 28732062)
- ZNT63C intron SNP results in decreased susceptibility to lead tetraacetate (PMID 28732062)
